Ligand: Oxybuprocaine
Organism: Homo sapiens

Receptors in cell-cell communication lists:
NR1I2 (Nuclear receptor subfamily 1 group I member 2): listed by MetaLinksDB; metabolite activation; score 700
SCN10A (Sodium channel protein type 10 subunit alpha): listed by MetaLinksDB; metabolite inhibition; score 800